Left side:
- (E)-nonyltyrazolone: CHEBI:747664; formula C19H25NO3, charge 0
Right side:
- (Z)-nonyltyrazolone: CHEBI:747665; formula C19H25NO3, charge 0
Status: approved, chemically balanced.

Literature: PMID:34099916

These participants make up RHEA:88995: (E)-nonyltyrazolone = (Z)-nonyltyrazolone
Cross-references: MetaCyc RXN-25775
Comment: This reaction can occur spontaneously.
Specific form of: an (E)-alkyltyrazolone = an (Z)-alkyltyrazolone (RHEA:88375)
